Curated chemical-gene interactions, Comparative Toxicogenomics Database
Organism: Homo sapiens

The compound results in decreased activity of protein:
- KCNH2 (PMID 28551711)

Effects on cell and tissue processes:
- the compound inhibits the reaction [roxadustat results in increased lactic acid secretion], in Fibroblasts, Cell Line (PMID 33596451)
- the compound results in decreased lactic acid secretion, in Fibroblasts, Cell Line (PMID 33596451)

Compound: syrosingopine (MeSH C084824)
